Relations of Homo sapiens SNORD114-2 in Comparative Toxicogenomics Database, through Pathway Commons

SNORD114-2 is affected by aflatoxin B1 [PMID 27153756]; methylisothiazolinone [PMID 31629900].